Reaction: 1-[3-(dimethylamino)propyl]-1-(4-fluorophenyl)-1,3-dihydro-2-benzofuran-5-carbonitrile (MNXM146538) = Demethylcitalopram (MNXM5122)
Not balanced or not checked.

The same reaction in each source database:
- KEGG: Citalopram <=> Demethylcitalopram
- ModelSEED: Citalopram = Demethylcitalopram

Names: R08343; unspecific monooxygenase
EC numbers: 1.14.14.-; 1.14.14.1 (unspecific monooxygenase)
Source identifiers: KEGG R08343, ModelSEED rxn11870
MetaNetX MNXR111894
